Dietary Sucrose (part 9 of 10)
Mus musculus, Comparative Toxicogenomics Database, MeSH D019422

- [Dietary Fats co-treated with Dietary Sucrose] results in increased expression of TGFB1 mRNA (PMID 31273855)
- N-(oxo-5,6-dihydrophenanthridin-2-yl)-N,N-dimethylacetamide hydrochloride inhibits the reaction [[Dietary Fats co-treated with Dietary Sucrose] results in increased expression of TGFB1 mRNA] (PMID 31273855)
- puerarin inhibits the reaction [[Dietary Fats co-treated with Dietary Sucrose] results in increased expression of TGFB1 mRNA] (PMID 31273855)
- [Dietary Fats co-treated with Dietary Sucrose] results in increased expression of TGFB2 protein (PMID 26042203)
- [Dietary Fats co-treated with Cholesterol, Dietary co-treated with Dietary Sucrose co-treated with Fructose co-treated with Ethanol] results in increased expression of TGFBR2 mRNA (PMID 37271273)
- [Dietary Fats co-treated with Cholesterol, Dietary co-treated with Dietary Sucrose co-treated with Fructose co-treated with Ethanol] results in increased expression of TGFBR2 protein (PMID 37271273)
- [Dietary Fats co-treated with Cholesterol, Dietary co-treated with Dietary Sucrose co-treated with Fructose] results in increased expression of TGFBR2 mRNA (PMID 37271273)
- [lard co-treated with Cholesterol, Dietary co-treated with Dietary Sucrose co-treated with Fructose co-treated with Glucose co-treated with Herbicides] results in increased expression of TGM4 mRNA (PMID 37567420)
- [lard co-treated with Cholesterol, Dietary co-treated with Dietary Sucrose co-treated with Fructose co-treated with Glucose co-treated with Glyphosate] results in decreased expression of TGM5 mRNA (PMID 37567420)
- [lard co-treated with Cholesterol, Dietary co-treated with Dietary Sucrose co-treated with Fructose co-treated with Glucose co-treated with Herbicides] results in increased expression of THEMIS mRNA (PMID 37567420)
- [lard co-treated with Cholesterol, Dietary co-treated with Dietary Sucrose co-treated with Fructose co-treated with Glucose co-treated with Glyphosate] results in increased expression of THEMIS2 mRNA (PMID 37567420)
- [Dietary Fats co-treated with Cholesterol, Dietary co-treated with Dietary Sucrose co-treated with Fructose co-treated with Ethanol] results in increased expression of TIMP1 mRNA (PMID 37271273)
- [Dietary Fats co-treated with Cholesterol, Dietary co-treated with Dietary Sucrose co-treated with Fructose] results in increased expression of TIMP1 mRNA (PMID 37271273)
- [lard co-treated with Cholesterol, Dietary co-treated with Dietary Sucrose co-treated with Fructose co-treated with Glucose] results in increased expression of TIMP1 mRNA (PMID 37567420)
- [lard co-treated with Cholesterol, Dietary co-treated with Dietary Sucrose co-treated with Fructose co-treated with Glucose co-treated with 2,4-Dichlorophenoxyacetic Acid] results in decreased expression of TLCD2 mRNA (PMID 37567420)
- [lard co-treated with Cholesterol, Dietary co-treated with Dietary Sucrose co-treated with Fructose co-treated with Glucose] results in increased expression of TLR2 mRNA (PMID 37567420)
- [lard co-treated with Cholesterol, Dietary co-treated with Dietary Sucrose co-treated with Fructose co-treated with Glucose] results in increased expression of TLR8 mRNA (PMID 37567420)
- [lard co-treated with Cholesterol, Dietary co-treated with Dietary Sucrose co-treated with Fructose co-treated with Glucose co-treated with Glyphosate] results in increased expression of TLR9 mRNA (PMID 37567420)
- [lard co-treated with Cholesterol, Dietary co-treated with Dietary Sucrose co-treated with Fructose co-treated with Glucose] results in increased expression of TMEM145 mRNA (PMID 37567420)
- [lard co-treated with Cholesterol, Dietary co-treated with Dietary Sucrose co-treated with Fructose co-treated with Glucose co-treated with 2,4-Dichlorophenoxyacetic Acid] results in increased expression of TMEM232 mRNA (PMID 37567420)
- [lard co-treated with Cholesterol, Dietary co-treated with Dietary Sucrose co-treated with Fructose co-treated with Glucose co-treated with Herbicides] results in increased expression of TMEM45A2 mRNA (PMID 37567420)
- [lard co-treated with Cholesterol, Dietary co-treated with Dietary Sucrose co-treated with Fructose co-treated with Glucose co-treated with 2,4-Dichlorophenoxyacetic Acid] results in decreased expression of TMEM52 mRNA (PMID 37567420)
- [lard co-treated with Cholesterol, Dietary co-treated with Dietary Sucrose co-treated with Fructose co-treated with Glucose] results in increased expression of TMEM52 mRNA (PMID 37567420)
- [Dietary Fats co-treated with Dietary Sucrose] results in decreased expression of TMPO protein (PMID 39910959)
- [Dietary Fats co-treated with Dietary Sucrose] results in decreased expression of TMSB4X protein (PMID 39910959)
- [Dietary Fats co-treated with Cholesterol, Dietary co-treated with Dietary Sucrose co-treated with Fructose co-treated with Ethanol] results in increased expression of TNF protein (PMID 37271273)
- [Dietary Fats co-treated with Cholesterol, Dietary co-treated with Dietary Sucrose co-treated with Fructose] results in increased expression of TNF protein (PMID 37271273)
- [Dietary Fats co-treated with Dietary Sucrose co-treated with systhane] results in increased expression of TNF mRNA (PMID 36511616)
- [Dietary Fats co-treated with Dietary Sucrose] results in increased expression of TNF mRNA (PMID 31273855)
- [Dietary Fats co-treated with Dietary Sucrose] results in increased expression of TNF protein (PMID 21462320)
- [Dietary Sucrose co-treated with Dietary Fats co-treated with bisphenol A co-treated with Diethylhexyl Phthalate co-treated with Tetrachlorodibenzodioxin co-treated with 2,4,5,2',4',5'-hexachlorobiphenyl] results in increased expression of TNF mRNA (PMID 30722647)
- [Dietary Sucrose co-treated with Dietary Fats] results in increased expression of TNF mRNA (PMID 30722647, 39084266)
- [Dietary Sucrose co-treated with Dietary Fats] results in increased expression of TNF protein (PMID 39084266)
- N-(oxo-5,6-dihydrophenanthridin-2-yl)-N,N-dimethylacetamide hydrochloride inhibits the reaction [[Dietary Fats co-treated with Dietary Sucrose] results in increased expression of TNF mRNA] (PMID 31273855)
- Quercetin inhibits the reaction [[Dietary Fats co-treated with Dietary Sucrose] results in increased expression of TNF protein] (PMID 21462320)
- [lard co-treated with Cholesterol, Dietary co-treated with Dietary Sucrose co-treated with Fructose co-treated with Glucose co-treated with Herbicides] results in increased expression of TNFAIP8L3 mRNA (PMID 37567420)
- [lard co-treated with Cholesterol, Dietary co-treated with Dietary Sucrose co-treated with Fructose co-treated with Glucose] results in increased expression of TNFRSF9 mRNA (PMID 37567420)
- [lard co-treated with Cholesterol, Dietary co-treated with Dietary Sucrose co-treated with Fructose co-treated with Glucose co-treated with 2,4-Dichlorophenoxyacetic Acid] results in increased expression of TNFSF14 mRNA (PMID 37567420)
- [lard co-treated with Cholesterol, Dietary co-treated with Dietary Sucrose co-treated with Fructose co-treated with Glucose] results in increased expression of TNFSF8 mRNA (PMID 37567420)
- [Dietary Fats co-treated with Dietary Sucrose] results in decreased expression of TNKS1BP1 protein (PMID 39910959)
- [lard co-treated with Cholesterol, Dietary co-treated with Dietary Sucrose co-treated with Fructose co-treated with Glucose co-treated with Herbicides] results in decreased expression of TOMM20L mRNA (PMID 37567420)
- [lard co-treated with Cholesterol, Dietary co-treated with Dietary Sucrose co-treated with Fructose co-treated with Glucose co-treated with Glyphosate] results in increased expression of TOP2A mRNA (PMID 37567420)
- [Dietary Fats co-treated with Dietary Sucrose] results in decreased expression of TPD52L2 protein (PMID 39910959)
- [lard co-treated with Cholesterol, Dietary co-treated with Dietary Sucrose co-treated with Fructose co-treated with Glucose] results in increased expression of TPH2 mRNA (PMID 37567420)
- [Dietary Fats co-treated with Dietary Sucrose] results in decreased expression of TPM1 protein (PMID 39910959)
- [Dietary Fats co-treated with Dietary Sucrose] results in decreased expression of TPM2 protein (PMID 39910959)
- [Dietary Fats co-treated with Dietary Sucrose] results in decreased expression of TPM3 protein (PMID 39910959)
- [Dietary Fats co-treated with Dietary Sucrose co-treated with 9,10-Dimethyl-1,2-benzanthracene] results in decreased expression of TPPP3 protein (PMID 39910959)
- [lard co-treated with Cholesterol, Dietary co-treated with Dietary Sucrose co-treated with Fructose co-treated with Glucose co-treated with 2,4-Dichlorophenoxyacetic Acid] results in increased expression of TPSB2 mRNA (PMID 37567420)
- [lard co-treated with Cholesterol, Dietary co-treated with Dietary Sucrose co-treated with Fructose co-treated with Glucose] results in decreased expression of TRBC1 mRNA (PMID 37567420)
- [lard co-treated with Cholesterol, Dietary co-treated with Dietary Sucrose co-treated with Fructose co-treated with Glucose co-treated with 2,4-Dichlorophenoxyacetic Acid] results in increased expression of TRBV13-2 mRNA (PMID 37567420)
- [lard co-treated with Cholesterol, Dietary co-treated with Dietary Sucrose co-treated with Fructose co-treated with Glucose co-treated with Herbicides] results in increased expression of TRBV17 mRNA (PMID 37567420)
- [lard co-treated with Cholesterol, Dietary co-treated with Dietary Sucrose co-treated with Fructose co-treated with Glucose] results in increased expression of TRCG1 mRNA (PMID 37567420)
- [lard co-treated with Cholesterol, Dietary co-treated with Dietary Sucrose co-treated with Fructose co-treated with Glucose] results in increased expression of TREM2 mRNA (PMID 37567420)
- [Dietary Fats co-treated with Dietary Sucrose] results in decreased expression of TRIB3 mRNA (PMID 28433925)
- [lard co-treated with Cholesterol, Dietary co-treated with Dietary Sucrose co-treated with Fructose co-treated with Glucose] results in decreased expression of TRIM66 mRNA (PMID 37567420)
- [lard co-treated with Cholesterol, Dietary co-treated with Dietary Sucrose co-treated with Fructose co-treated with Glucose] results in increased expression of TRIM69 mRNA (PMID 37567420)
- [Dietary Fats co-treated with Cholesterol, Dietary co-treated with Dietary Sucrose co-treated with Fructose co-treated with Ethanol] results in increased expression of TRP53 mRNA (PMID 37271273)
- [Dietary Fats co-treated with Cholesterol, Dietary co-treated with Dietary Sucrose co-treated with Fructose] results in increased expression of TRP53 mRNA (PMID 37271273)
- [Dietary Sucrose co-treated with Dietary Fats] results in decreased acetylation of TRP53 protein (PMID 24451382)
- [lard co-treated with Cholesterol, Dietary co-treated with Dietary Sucrose co-treated with Fructose co-treated with Glucose co-treated with Glyphosate] results in decreased expression of TRP63 mRNA (PMID 37567420)
- [lard co-treated with Cholesterol, Dietary co-treated with Dietary Sucrose co-treated with Fructose co-treated with Glucose co-treated with 2,4-Dichlorophenoxyacetic Acid] results in increased expression of TRP73 mRNA (PMID 37567420)
- [lard co-treated with Cholesterol, Dietary co-treated with Dietary Sucrose co-treated with Fructose co-treated with Glucose co-treated with Glyphosate] results in increased expression of TRPM2 mRNA (PMID 37567420)
- [lard co-treated with Cholesterol, Dietary co-treated with Dietary Sucrose co-treated with Fructose co-treated with Glucose co-treated with Herbicides] results in increased expression of TSBP1 mRNA (PMID 37567420)
- [Dietary Fats co-treated with Dietary Sucrose] results in decreased expression of TSC22D1 protein (PMID 39910959)
- [lard co-treated with Cholesterol, Dietary co-treated with Dietary Sucrose co-treated with Fructose co-treated with Glucose co-treated with Glyphosate] results in decreased expression of TSHB mRNA (PMID 37567420)
- [lard co-treated with Cholesterol, Dietary co-treated with Dietary Sucrose co-treated with Fructose co-treated with Glucose] results in increased expression of TSHR mRNA (PMID 37567420)
- [lard co-treated with Cholesterol, Dietary co-treated with Dietary Sucrose co-treated with Fructose co-treated with Glucose co-treated with 2,4-Dichlorophenoxyacetic Acid] results in decreased expression of TSKU mRNA (PMID 37567420)
- [Dietary Fats co-treated with Dietary Sucrose co-treated with 9,10-Dimethyl-1,2-benzanthracene] results in increased expression of TST protein (PMID 39910959)
- [Dietary Fats co-treated with Dietary Sucrose] results in increased expression of TST protein (PMID 39910959)
- [lard co-treated with Cholesterol, Dietary co-treated with Dietary Sucrose co-treated with Fructose co-treated with Glucose co-treated with Herbicides] results in decreased expression of TTC6 mRNA (PMID 37567420)
- [lard co-treated with Cholesterol, Dietary co-treated with Dietary Sucrose co-treated with Fructose co-treated with Glucose] results in increased expression of TTK mRNA (PMID 37567420)
- [Dietary Fats co-treated with Dietary Sucrose co-treated with 9,10-Dimethyl-1,2-benzanthracene] results in increased expression of TUBA1B protein (PMID 39910959)
- [lard co-treated with Cholesterol, Dietary co-treated with Dietary Sucrose co-treated with Fructose co-treated with Glucose] results in decreased expression of TVP23A mRNA (PMID 37567420)
- [Dietary Fats co-treated with Dietary Sucrose co-treated with 9,10-Dimethyl-1,2-benzanthracene] results in increased expression of UBA1 protein (PMID 39910959)
- [lard co-treated with Cholesterol, Dietary co-treated with Dietary Sucrose co-treated with Fructose co-treated with Glucose] results in increased expression of UBD mRNA (PMID 37567420)
- [lard co-treated with Cholesterol, Dietary co-treated with Dietary Sucrose co-treated with Fructose co-treated with Glucose co-treated with Glyphosate] results in increased expression of UBE2C mRNA (PMID 37567420)
- [lard co-treated with Cholesterol, Dietary co-treated with Dietary Sucrose co-treated with Fructose co-treated with Glucose co-treated with Glyphosate] results in increased expression of UBE2L6 mRNA (PMID 37567420)
- [Dietary Fats co-treated with Dietary Sucrose] results in increased expression of UBE2N protein (PMID 39910959)
- [Dietary Fats co-treated with Dietary Sucrose] results in increased expression of UCP2 mRNA (PMID 21462320)
- Quercetin inhibits the reaction [[Dietary Fats co-treated with Dietary Sucrose] results in increased expression of UCP2 mRNA] (PMID 21462320)
- [lard co-treated with Cholesterol, Dietary co-treated with Dietary Sucrose co-treated with Fructose co-treated with Glucose co-treated with 2,4-Dichlorophenoxyacetic Acid] results in increased expression of UGT1A1 mRNA (PMID 37567420)
- [lard co-treated with Cholesterol, Dietary co-treated with Dietary Sucrose co-treated with Fructose co-treated with Glucose] results in increased expression of UGT1A1 mRNA (PMID 37567420)
- [lard co-treated with Cholesterol, Dietary co-treated with Dietary Sucrose co-treated with Fructose co-treated with Glucose co-treated with Herbicides] results in decreased expression of UGT1A10 mRNA (PMID 37567420)
- [lard co-treated with Cholesterol, Dietary co-treated with Dietary Sucrose co-treated with Fructose co-treated with Glucose] results in increased expression of UGT1A10 mRNA (PMID 37567420)
- [lard co-treated with Cholesterol, Dietary co-treated with Dietary Sucrose co-treated with Fructose co-treated with Glucose co-treated with 2,4-Dichlorophenoxyacetic Acid] results in increased expression of UGT1A2 mRNA (PMID 37567420)
- [lard co-treated with Cholesterol, Dietary co-treated with Dietary Sucrose co-treated with Fructose co-treated with Glucose] results in increased expression of UGT1A2 mRNA (PMID 37567420)
- [lard co-treated with Cholesterol, Dietary co-treated with Dietary Sucrose co-treated with Fructose co-treated with Glucose] results in increased expression of UGT1A8 mRNA (PMID 37567420)
- [lard co-treated with Cholesterol, Dietary co-treated with Dietary Sucrose co-treated with Fructose co-treated with Glucose] results in increased expression of UGT1A9 mRNA (PMID 37567420)
- [lard co-treated with Cholesterol, Dietary co-treated with Dietary Sucrose co-treated with Fructose co-treated with Glucose] results in increased expression of UGT2B37 mRNA (PMID 37567420)
- [lard co-treated with Cholesterol, Dietary co-treated with Dietary Sucrose co-treated with Fructose co-treated with Glucose] results in increased expression of UGT2B5 mRNA (PMID 37567420)
- [Dietary Fats co-treated with Dietary Sucrose] results in increased expression of UGT3A1 mRNA (PMID 28433925)
- [lard co-treated with Cholesterol, Dietary co-treated with Dietary Sucrose co-treated with Fructose co-treated with Glucose co-treated with Glyphosate] results in increased expression of UHRF1 mRNA (PMID 37567420)
- Anticholesteremic Agents inhibits the reaction [[Dietary Fats co-treated with Dietary Sucrose] results in decreased expression of ULK1 mRNA] (PMID 28275691)
- [Dietary Fats co-treated with Dietary Sucrose] results in decreased expression of ULK1 mRNA (PMID 28275691)
- [lard co-treated with Cholesterol, Dietary co-treated with Dietary Sucrose co-treated with Fructose co-treated with Glucose] results in increased expression of UNC13C mRNA (PMID 37567420)
- [lard co-treated with Cholesterol, Dietary co-treated with Dietary Sucrose co-treated with Fructose co-treated with Glucose co-treated with Herbicides] results in increased expression of UNC79 mRNA (PMID 37567420)
- [lard co-treated with Cholesterol, Dietary co-treated with Dietary Sucrose co-treated with Fructose co-treated with Glucose co-treated with Herbicides] results in decreased expression of UNC80 mRNA (PMID 37567420)
- [lard co-treated with Cholesterol, Dietary co-treated with Dietary Sucrose co-treated with Fructose co-treated with Glucose co-treated with 2,4-Dichlorophenoxyacetic Acid] results in decreased expression of UPP2 mRNA (PMID 37567420)
- [Dietary Fats co-treated with Dietary Sucrose] results in increased expression of USP2 mRNA (PMID 28433925)
- [lard co-treated with Cholesterol, Dietary co-treated with Dietary Sucrose co-treated with Fructose co-treated with Glucose co-treated with 2,4-Dichlorophenoxyacetic Acid] results in increased expression of VASH2 mRNA (PMID 37567420)
- [lard co-treated with Cholesterol, Dietary co-treated with Dietary Sucrose co-treated with Fructose co-treated with Glucose co-treated with Herbicides] results in decreased expression of VCAM1 mRNA (PMID 37567420)
- [lard co-treated with Cholesterol, Dietary co-treated with Dietary Sucrose co-treated with Fructose co-treated with Glucose] results in increased expression of VCAM1 mRNA (PMID 37567420)
- [Dietary Fats co-treated with Dietary Sucrose] results in increased expression of VLDLR mRNA (PMID 28433925)
- [lard co-treated with Cholesterol, Dietary co-treated with Dietary Sucrose co-treated with Fructose co-treated with Glucose co-treated with 2,4-Dichlorophenoxyacetic Acid] results in increased expression of VMN2R3 mRNA (PMID 37567420)
- [lard co-treated with Cholesterol, Dietary co-treated with Dietary Sucrose co-treated with Fructose co-treated with Glucose co-treated with Glyphosate] results in increased expression of VMN2R96 mRNA (PMID 37567420)
- [lard co-treated with Cholesterol, Dietary co-treated with Dietary Sucrose co-treated with Fructose co-treated with Glucose co-treated with Glyphosate] results in increased expression of VMN2R97 mRNA (PMID 37567420)
- [Dietary Fats co-treated with Dietary Sucrose] results in increased expression of VNN1 mRNA (PMID 28433925, 30722647)
- [lard co-treated with Cholesterol, Dietary co-treated with Dietary Sucrose co-treated with Fructose co-treated with Glucose co-treated with Glyphosate] results in decreased expression of VPREB3 mRNA (PMID 37567420)
- [Dietary Fats co-treated with Dietary Sucrose co-treated with 9,10-Dimethyl-1,2-benzanthracene] results in increased expression of VTN protein (PMID 39910959)
- [lard co-treated with Cholesterol, Dietary co-treated with Dietary Sucrose co-treated with Fructose co-treated with Glucose co-treated with 2,4-Dichlorophenoxyacetic Acid] results in decreased expression of VWA1 mRNA (PMID 37567420)
- [lard co-treated with Cholesterol, Dietary co-treated with Dietary Sucrose co-treated with Fructose co-treated with Glucose] results in decreased expression of WDR17 mRNA (PMID 37567420)
- [lard co-treated with Cholesterol, Dietary co-treated with Dietary Sucrose co-treated with Fructose co-treated with Glucose co-treated with Glyphosate] results in increased expression of WDR95 mRNA (PMID 37567420)
- [lard co-treated with Cholesterol, Dietary co-treated with Dietary Sucrose co-treated with Fructose co-treated with Glucose co-treated with 2,4-Dichlorophenoxyacetic Acid] results in decreased expression of WFDC16 mRNA (PMID 37567420)
- [lard co-treated with Cholesterol, Dietary co-treated with Dietary Sucrose co-treated with Fructose co-treated with Glucose co-treated with Glyphosate] results in decreased expression of WFIKKN2 mRNA (PMID 37567420)
- [lard co-treated with Cholesterol, Dietary co-treated with Dietary Sucrose co-treated with Fructose co-treated with Glucose] results in decreased expression of WNK2 mRNA (PMID 37567420)
- [lard co-treated with Cholesterol, Dietary co-treated with Dietary Sucrose co-treated with Fructose co-treated with Glucose] results in decreased expression of WNT7A mRNA (PMID 37567420)
- [lard co-treated with Cholesterol, Dietary co-treated with Dietary Sucrose co-treated with Fructose co-treated with Glucose co-treated with Glyphosate] results in increased expression of XAF1 mRNA (PMID 37567420)
- [lard co-treated with Cholesterol, Dietary co-treated with Dietary Sucrose co-treated with Fructose co-treated with Glucose co-treated with Glyphosate] results in increased expression of XCR1 mRNA (PMID 37567420)
- [lard co-treated with Cholesterol, Dietary co-treated with Dietary Sucrose co-treated with Fructose co-treated with Glucose] results in decreased expression of XKR5 mRNA (PMID 37567420)
- [lard co-treated with Cholesterol, Dietary co-treated with Dietary Sucrose co-treated with Fructose co-treated with Glucose co-treated with 2,4-Dichlorophenoxyacetic Acid] results in decreased expression of XLR3A mRNA (PMID 37567420)
- [lard co-treated with Cholesterol, Dietary co-treated with Dietary Sucrose co-treated with Fructose co-treated with Glucose co-treated with Glyphosate] results in increased expression of XLR4B mRNA (PMID 37567420)
- [lard co-treated with Cholesterol, Dietary co-treated with Dietary Sucrose co-treated with Fructose co-treated with Glucose] results in decreased expression of XLR4B mRNA (PMID 37567420)
- [lard co-treated with Cholesterol, Dietary co-treated with Dietary Sucrose co-treated with Fructose co-treated with Glucose] results in decreased expression of XLR4C mRNA (PMID 37567420)
- [Dietary Fats co-treated with Dietary Sucrose] results in decreased expression of XPNPEP1 protein (PMID 39910959)
- [Dietary Fats co-treated with Dietary Sucrose] results in decreased expression of YBX1 protein (PMID 39910959)
- [Dietary Fats co-treated with Dietary Sucrose co-treated with 9,10-Dimethyl-1,2-benzanthracene] results in increased expression of YBX2 protein (PMID 39910959)
- [Dietary Fats co-treated with Dietary Sucrose] results in increased expression of YWHAB protein (PMID 39910959)
- [lard co-treated with Cholesterol, Dietary co-treated with Dietary Sucrose co-treated with Fructose co-treated with Glucose] results in decreased expression of ZAP70 mRNA (PMID 37567420)
- [lard co-treated with Cholesterol, Dietary co-treated with Dietary Sucrose co-treated with Fructose co-treated with Glucose] results in increased expression of ZBTB16 mRNA (PMID 37567420)
- [Dietary Fats co-treated with Dietary Sucrose] results in decreased expression of ZC3H4 protein (PMID 39910959)
- [lard co-treated with Cholesterol, Dietary co-treated with Dietary Sucrose co-treated with Fructose co-treated with Glucose co-treated with Herbicides] results in decreased expression of ZDHHC19 mRNA (PMID 37567420)
- [lard co-treated with Cholesterol, Dietary co-treated with Dietary Sucrose co-treated with Fructose co-treated with Glucose co-treated with 2,4-Dichlorophenoxyacetic Acid] results in decreased expression of ZFAND4 mRNA (PMID 37567420)
- [lard co-treated with Cholesterol, Dietary co-treated with Dietary Sucrose co-treated with Fructose co-treated with Glucose] results in increased expression of ZFP300 mRNA (PMID 37567420)
- [lard co-treated with Cholesterol, Dietary co-treated with Dietary Sucrose co-treated with Fructose co-treated with Glucose co-treated with Herbicides] results in decreased expression of ZFP647 mRNA (PMID 37567420)
- [lard co-treated with Cholesterol, Dietary co-treated with Dietary Sucrose co-treated with Fructose co-treated with Glucose co-treated with Glyphosate] results in increased expression of ZFP683 mRNA (PMID 37567420)
- [lard co-treated with Cholesterol, Dietary co-treated with Dietary Sucrose co-treated with Fructose co-treated with Glucose] results in decreased expression of ZFP683 mRNA (PMID 37567420)
- [Dietary Fats co-treated with Dietary Sucrose] results in decreased expression of ZFP804B protein (PMID 39910959)
- [lard co-treated with Cholesterol, Dietary co-treated with Dietary Sucrose co-treated with Fructose co-treated with Glucose] results in decreased expression of ZFP811 mRNA (PMID 37567420)
- [lard co-treated with Cholesterol, Dietary co-treated with Dietary Sucrose co-treated with Fructose co-treated with Glucose] results in increased expression of ZFP972 mRNA (PMID 37567420)
- [lard co-treated with Cholesterol, Dietary co-treated with Dietary Sucrose co-treated with Fructose co-treated with Glucose co-treated with Glyphosate] results in decreased expression of ZKSCAN2 mRNA (PMID 37567420)
- [Dietary Fats co-treated with Dietary Sucrose co-treated with 9,10-Dimethyl-1,2-benzanthracene] results in increased expression of ZNF428 protein (PMID 39910959)

Effects on cell and tissue processes:
- [Dietary Fats co-treated with Cholesterol, Dietary co-treated with Dietary Sucrose co-treated with Fructose co-treated with Ethanol] results in increased apoptotic process, in Liver (PMID 37271273)
- [Dietary Fats co-treated with Cholesterol, Dietary co-treated with Dietary Sucrose co-treated with Fructose] results in increased apoptotic process, in Liver (PMID 37271273)
- [Glyphosate co-treated with 2,4-Dichlorophenoxyacetic Acid co-treated with lard co-treated with Cholesterol, Dietary co-treated with Dietary Sucrose co-treated with Fructose co-treated with Glucose] results in decreased cell population proliferation, in Kidney Tubules, Epithelial Cells (PMID 37567420)
- [Herbicides co-treated with lard co-treated with Cholesterol, Dietary co-treated with Dietary Sucrose co-treated with Fructose co-treated with Glucose] results in decreased cell population proliferation, in Kidney Tubules, Epithelial Cells (PMID 37567420)
- [Dietary Fats co-treated with Dietary Sucrose] results in increased cholesterol biosynthetic process, in Plasma (PMID 28433925)
- [Dietary Sucrose co-treated with Dietary Fats] results in increased cholesterol biosynthetic process, in Plasma (PMID 30722647)
- Anticholesteremic Agents inhibits the reaction [[Dietary Fats co-treated with Dietary Sucrose] results in decreased cholesterol homeostasis], in Liver (PMID 28275691)
- Anticholesteremic Agents inhibits the reaction [[Dietary Fats co-treated with Dietary Sucrose] results in decreased cholesterol homeostasis], in Plasma (PMID 28275691)
